1,4-dihydroxy-2-naphthoate biosynthesis in Haemophilus influenzae (strain ATCC 51907 / DSM 11121 / KW20 / Rd)

Class: Quinol/quinone metabolism

Sub-pathway: 1,4-dihydroxy-2-naphthoate from chorismate
Step 1 of 7: Isochorismate synthase MenF, gene menF (HI_0285), UniProt P44613, EC 5.4.4.2
  chorismate = isochorismate [RHEA:18985]
  Cofactors: Mg(2+)
  Evidence for the pathway: by sequence model
Step 2 of 7: 2-succinyl-5-enolpyruvyl-6-hydroxy-3-cyclohexene-1-carboxylate synthase, gene menD (HI_0283), UniProt P44612, EC 2.2.1.9
  isochorismate + 2-oxoglutarate + H(+) = 5-enolpyruvoyl-6-hydroxy-2-succinyl-cyclohex-3-ene-1-carboxylate + CO2 [RHEA:25593]
  Cofactors: Mg(2+), Mn(2+), thiamine diphosphate
  Function: Catalyzes the thiamine diphosphate-dependent decarboxylation of 2-oxoglutarate and the subsequent addition of the resulting succinic semialdehyde-thiamine pyrophosphate anion to isochorismate to yield 2-succinyl-5-enolpyruvyl-6-hydroxy-3-cyclohexene-1-carboxylate (SEPHCHC).
  Evidence for the pathway: by sequence model
Step 3 of 7: Putative 2-succinyl-6-hydroxy-2,4-cyclohexadiene-1-carboxylate synthase, gene menH (HI_0282), UniProt P44611, EC 4.2.99.20
  5-enolpyruvoyl-6-hydroxy-2-succinyl-cyclohex-3-ene-1-carboxylate = (1R,6R)-6-hydroxy-2-succinyl-cyclohexa-2,4-diene-1-carboxylate + pyruvate [RHEA:25597]
  Evidence for the pathway: by sequence model
Step 4 of 7: o-succinylbenzoate synthase, gene menC (HI_0969), UniProt P44961, EC 4.2.1.113
  (1R,6R)-6-hydroxy-2-succinyl-cyclohexa-2,4-diene-1-carboxylate = 2-succinylbenzoate + H2O [RHEA:10196]
  Cofactors: a divalent metal cation
  Evidence for the pathway: by sequence model
Step 5 of 7: 2-succinylbenzoate--CoA ligase, gene menE (HI_0194), UniProt P44565, EC 6.2.1.26
  2-succinylbenzoate + ATP + CoA = 2-succinylbenzoyl-CoA + AMP + diphosphate [RHEA:17009]
  Evidence for the pathway: by sequence model
Step 6 of 7: 1,4-dihydroxy-2-naphthoyl-CoA synthase, gene menB (HI_0968), UniProt P44960, EC 4.1.3.36
  2-succinylbenzoyl-CoA + H(+) = 1,4-dihydroxy-2-naphthoyl-CoA + H2O [RHEA:26562]
  Cofactors: hydrogencarbonate
  Function: Converts o-succinylbenzoyl-CoA (OSB-CoA) to 1,4-dihydroxy-2-naphthoyl-CoA (DHNA-CoA).
  Evidence for the pathway: by sequence model
